Text mining of the figure suggests these Homo sapiens genes: RACK1, EGFR, EGF, SRC, HGF, RAC1, CDC42

Caption: A. In response to hypoxia, RACK1 mediates the translocation of NHE6 from the endosomes of breast cancer cells to the plasma membrane. This results in acidification of endosomal compartment and sequestration of weakly basic drugs such as doxorubicin. B. Upon treatment of cancer cells with chemotherapy and radiation, RACK1 is released from the C-terminal tail of NHE9 to facilitate downstream activation of Src/Akt/β-Catenin and Bcl-2 pathway, resulting in chemoradiation resistance. C. In glioblastoma, NHE9 is highly expressed, resulting in alkalinization of the endosomal lumen. As a result, oncogenic receptors such as EGFR escape degradation and are recycled back to the plasma membrane to drive tumor growth, migration and chemoresistance. D. NHE5 level is elevated in rat C5 glioblastoma cell line, where it acidifies the endosomal compartment. High levels of NHE5 are proposed to increase EGFR, MET, and integrinβ on the cell surface to drive proliferation and migration of cancer cells.
Paper: Emerging links between endosomal pH and cancer. Myungjun Ko, et al. Cancer Metastasis Rev. ;39(2):519-534. PMC7316587, F2
Pathway figure: Molecular mechanisms proposed for NHE isoforms in cancer
